1-2-DiacylglycerolHpspecific (cpd16097) in ModelSEED biochemistry

Formed in:
- CMP + H+ + PhosphatidylethanolamineHpspecific <=> CDPethanolamine + 1-2-DiacylglycerolHpspecific (rxn10980, EC 2.7.8.1)
Consumed in:
- ATP + 1-2-DiacylglycerolHpspecific <=> ADP + H+ + PhosphatidicacidHpspecific (rxn11005)